Regulon: LtbR regulon
Organism: Bifidobacterium bifidum NCIMB 41171
Source: RegPrecise 3
Regulator type: Transcription factor
Regulation mode: repressor
Size: 3 genes in 2 operons
Method: comparative genomics reconstruction; positions are relative to the first gene's start codon
Biological process: Leucine biosynthesis
Regulator family: IclR
Regulator locus tag: BbifN4_010100000594
Regulog: LtbR - Bifidobacteriaceae

Regulated operons:
- leuC-leuD. Site: CATCTCACATAATGAAATG at -259 (score 6.1). Genes: leuC (BbifN4_010100000599): 3-isopropylmalate dehydratase large subunit (EC 4.2.1.33); leuD (BbifN4_010100000604): 3-isopropylmalate dehydratase small subunit (EC 4.2.1.33).
- ltbR. Site: CATTTCATTATGTGAGATG at -67 (score 6.1). Genes: ltbR (BbifN4_010100000594): Leucine biosynthesis transcriptional regulator LtbR, IclR family.
